Thymidine
Mus musculus, Comparative Toxicogenomics Database, MeSH D013936

Interactions in context:
- CSF2 protein results in increased uptake of Thymidine (PMID 8193360)
- Thymidine inhibits the reaction [SLC29A1 protein results in increased uptake of Uridine] (PMID 11085929)
- Thymidine inhibits the reaction [SLC29A2 protein results in increased uptake of Uridine] (PMID 11085929)
- Thymidine inhibits the reaction [Fluorouracil results in decreased expression of TYMS] (PMID 9050858)

Effects on cell and tissue processes:
- Thymidine inhibits the reaction [raltitrexed results in increased apoptotic process], in Intestines, Epithelial Cells (PMID 9050858)
- Thymidine inhibits the reaction [Fluorouracil results in decreased cell cycle], in Blood Cells, Cell Line, Tumor (PMID 9299594)
- 4-nitrobenzylthioinosine inhibits the reaction [Thymidine results in decreased cell population proliferation], in T-Lymphocytes, Cell Line, Tumor (PMID 8335084)
- Thymidine inhibits the reaction [Fluorouracil results in decreased cell population proliferation], in Blood Cells, Cell Line, Tumor (PMID 9299594)
- Thymidine results in decreased cell population proliferation, in T-Lymphocytes, Cell Line, Tumor (PMID 8335084)
